EC 2.7.8.11: CDP-diacylglycerol-inositol 3-phosphatidyltransferase (BRENDA) (part 3 of 3)

Temperature range:
- 30 °C (exchange reaction exhibits reduced activity above); Chlamydomonas reinhardtii [Blouin 2003]
- 50 °C (89% of maximum activity, pH 7.8, 10 min preincubation); Tetrahymena vorax [Riggs 2007]
- 60 °C (82% of maximum activity, pH 7.8, 10 min preincubation); Tetrahymena vorax [Riggs 2007]
- 70 °C (79% of maximum activity, pH 7.8, 10 min preincubation); Tetrahymena vorax [Riggs 2007]

Thermal stability:
- 30 °C (exchange reaction exhibits reduced activity above); Chlamydomonas reinhardtii [Blouin 2003]
- 30 °C (thermally inactivated at temperatures above, thermally unstable when incubated for 20 min, negligible activity present at 45°C); Glycine max [Robinson 1982]
- 40-50 °C (thermal denaturation at higher temperatures, half-life at 50°C 30 min); Candida albicans [Antonsson 1996]
- 50 °C (half-life without substrates 20 min); Homo sapiens [Antonsson 1994]
- 60 °C (labile above); Saccharomyces cerevisiae [Carman 1992]
- 60 °C (reasonably stable up to, essentially 100% stable for at least 10 min at temperatures ranging from 5 to 50°C, inactivation of about 35% at 60°C and 100% at 70°C); Saccharomyces cerevisiae [Fischl 1983]
- 70 °C (10 min, 80% residual activity); Tetrahymena vorax [Riggs 2007]

Stability:
- activity is stable for at least 4 cycles of freezing and thawing; Saccharomyces cerevisiae [Fischl 1983]
- addition of bovine serum albumin is necessary in assaying the enzyme; Cavia porcellus [Prottey 1967]
- inactivation caused by repeated freezing and thawing or by contact with detergent is prevented by addition of dithiothreitol and CDPdiacyl-sn-glycerol; Rattus norvegicus [Rao 1974]
- loses activity when the lipids are removed; Rattus norvegicus [Rao 1974]
- stable to at least 2 cycles of freezing and thawing with no loss in enzyme activity; Glycine max [Robinson 1982]

Storage:
- -20°C, frozen and stored or frozen in liquid nitrogen and subsequently stored, over 50% activity is lost after 24 h; Homo sapiens [Antonsson 1994]
- -20°C, substrate and dithioerythritol protects the enzyme activity for several days; Rattus norvegicus [Rao 1974]
- -60°C, frozen and stored or frozen in liquid nitrogen and subsequently stored, over 50% activity is lost after 24 h; Homo sapiens [Antonsson 1994]
- -70°C, substantial loss of enzymic activity when stored for more than 48 h; Oryctolagus cuniculus [Bleasdale 1979]
- -80°C, can be stored for a few days without appreciable loss of activity, inactivated gradually during storage for longer periods; Rattus norvegicus [Takenawa 1977]
- -80°C, frozen in liquid N2 and stored, no loss of activity is detected during storage for up to 2 months; Candida albicans [Antonsson 1996]
- -80°C, glycerol stabilizes PI synthase to storage, stable to storage for at least 3 months; Glycine max [Robinson 1982]
- -80°C, no appreciable loss of PI synthase activity detected for up to at least 6 months; Canis lupus familiaris [Parries 1984]
- -80°C, partially purified enzyme can be stored for at least 3 months without loss of activity; Rattus norvegicus [Takenawa 1977]
- -80°C, purified enzyme is completely stable for at least 6 months; Saccharomyces cerevisiae [Fischl 1983]
- -80°C, regularly frozen in liqid N2, no detectable loss of activity is experienced during storage at -80°C for up to 2 months; Homo sapiens [Antonsson 1994]
- 4°C, 67% of the activity remains after 3 days; Canis lupus familiaris [Parries 1984]
- 4°C, stored on ice, 10% of the activity is lost during 24 h; Homo sapiens [Antonsson 1994]
- 8°C, enzyme is 100% stabe for at least 3 days of storage; Saccharomyces cerevisiae [Fischl 1986]

Crystal structure:
- bound to the cofactor NAD+, space group P42(1)2, cell dimensions a = 116.2, b = 116.2, c = 64.5; Mycobacterium tuberculosis [Norman 2002]

Cloning:
- AtPIS1 cDNA cloned in Escherichia coli XL-1 Blue, functional complementation of Saccharomyces cerevisiae wild-type strain D501-1; Arabidopsis thaliana [Xue 2000]
- AtPIS1 cloned and expressed in Escherichia coli, a host naturally devoid of phosphatidylinositol; Arabidopsis thaliana [Justin 2002]
- cDNA cloned by functional complementation in Saccharomyces cerevisiae; Toxoplasma gondii [Seron 2000]
- cDNA cloned by functional complementation of a Saccharomyces cerevisiae mutant; Rattus norvegicus [Antonsson 1997]
- cloned and expressed in Escherichia coli; Arabidopsis thaliana [Justin 2002]
- disruption of the PIS locus in the genome is lethal; Saccharomyces cerevisiae [Nikawa 1997]
- expressed in Escherichia coli; Zea mays [Zhai 2012]
- from flower and silique cDNA, in pGEM-T-Easy for sequencing, in pET28b for inducible expression in Escherichia coli C43(DE3), in pUC18-ENTR-EYFP for introduction of C-terminal EYFP-tag followed by subcloning into pCAMBIA3300-0GC for Agrobacterium tumefaciens-mediated transformation of Arabidopsis thaliania plants or transient expression in onion (Allium cepa) epidermal sections; Arabidopsis thaliana [Loefke 2008]
- from flower and silique cDNA, in pGEM-T-Easy for sequencing, in pET28b for inducible expression in Escherichia coli C43(DE3), in pUC18-ENTR-EYFP or -CFP for introduction of C-terminal EYFP- or CFP-tag followed by subcloning into pCAMBIA3300-0GC for Agrobacterium tumefaciens-mediated transformation of Arabidopsis thaliania plants or transient expression in onion (Allium cepa) epidermal sections; Arabidopsis thaliana [Loefke 2008]
- gene AtPIS1 cDNA cloned and expressed in Escherichia coli; Arabidopsis thaliana [Justin 2003]
- gene PIS cloned with pUC8 and expressed in Escherichia coli HB101; Saccharomyces cerevisiae [Klezovitch 1993]
- gene PIS1, recombinant expression of wild-type and mutant V5-His6-tagged enzyme Pis1 in a diploid pis1DELTA::kanMX/PIS1 strain; Saccharomyces cerevisiae [Bochud 2015]
- gene ZmPIS, cloning of the gene ZmPIS in sense or antisense orientation in the T-DNA region of the vector, driven by a maize-constitutive ubiquitin promoter, overexpression of the enzyme in transgenic Zea mays, and quantitative RT-PCR expression analysis; Zea mays [Liu 2013]
- highly spliced gene with 9 exons, cDNA encodes 207 amino acids, from mRNA in pCRII-Blunt-TOPO for cloning and sequencing (transformation of Escherichia coli TOP10 and DH5alpha); Plasmodium knowlesi [Wengelnik 2007]
- highly spliced gene with 9 exons, cDNA encodes 209 amino acids, from total RNA in pCR-BluntII-Topo for cloning and sequencing (transformation of Escherichia coli TOP10 and DH5alpha), in p413 for complementation studies in Saccharomyces cerevisiae; Plasmodium falciparum [Wengelnik 2007]
- rat PIS expressed in mouse NIH3T3 fibroblasts by transfection with a FLAG-tagged PIS cDNA using the vector pcDNA3; Rattus norvegicus [Deguchi 2002]
- tbINO, the coding sequence of ino1 amplified by PCR, cloned into expression vector pET-15b and overproduced in Escherichia coli BL21 (DE3); Mycobacterium tuberculosis [Norman 2002]
- yeast cDNA S45885 used to search, pis1 cDNA cloned and expressed in COS-7 cells; Homo sapiens [Lykidis 1997]

Purification:
- as bacterial membrane pellets, no further specific purification possible; Arabidopsis thaliana [Loefke 2008]
- partial; Rattus norvegicus [Rao 1974]
- partially; Canis lupus familiaris, Zea mays [Parries 1984, Justin 1995]
- recombinant enzyme; Mycobacterium tuberculosis [Norman 2002]
- recombinant wild-type and mutant V5-His6-tagged enzyme Pis1 partially by microsome preparation; Saccharomyces cerevisiae [Bochud 2015]

Application:
- agriculture (transgenic cotton plants in which the expression of cotton phosphatidylinositol synthase gene PIS is controlled by the fiber-specific SCFP promoter element, show the specific up-regulation of PIS during cotton fiber development. Phosphatidylinositol content is significantly enhanced in transgenic cotton fibers and the elevated level of phosphatidylinositol stimulates the expression of genes involved in phosphatidylinositol phosphorylation as well as promoting lignin/lignin-like phenolic biosynthesis. Fiber length, strength and fineness are also improved in the transgenic plants as compared to the wild-type cotton, with no loss in overall fiber yield); Gossypium hirsutum [Long 2018]
- medicine (causative agent of toxoplasmosis, screening of drugs against the parasite enzyme); Toxoplasma gondii [Seron 2000]
- medicine (enzymes involved in the PI biosynthetic pathway are potential antimycobacterial agents); Mycobacterium tuberculosis [Norman 2002]
- medicine (one of the major human fungal pathogens, expanded knowledge about essential metabloic processes and enzymes in this pathogenic fungus can pave the way for the development of more effective treatments); Candida albicans [Antonsson 1996]

Names used:
- BnPtdIns S1; Brassica napus [Das 2005]
- cdipt; Danio rerio [Murphy 2011]
- CDP-diacylglacerol: myo-inositol 3-phosphatidyl-transferase; Plasmodium knowlesi, Plasmodium falciparum [Wengelnik 2007]
- CDP-diacylglycerol-inositol 3-phosphatidyltransferase; Danio rerio [Murphy 2011]
- cytidine 5'-diphospho-1,2-diacyl-sn-glycerol: myoinositol 3-phosphatidyl transferase; Plasmodium knowlesi [Elabbadi 1994]
- PfPIS; Plasmodium falciparum [Wengelnik 2007]
- phosphatidyinositol synthase; Tetrahymena vorax, Plasmodium knowlesi, Plasmodium falciparum, Arabidopsis thaliana [Riggs 2007, Wengelnik 2007, Loefke 2008]
- phosphatidylinositol synthase; Homo sapiens, Saccharomyces cerevisiae, Zea mays [Morii 2013, Bochud 2015, Liu 2013]
- phosphatidylinositol synthase 1; Arabidopsis thaliana [Justin 2003]
- phosphatidylinositol synthase1; Brassica napus [Das 2005]
- PI synthase; Saccharomyces cerevisiae, Canis lupus familiaris, Plasmodium knowlesi, Plasmodium falciparum, Homo sapiens [Fischl 1983, Parries 1984, Elabbadi 1994, Nikawa 1997, Wengelnik 2007, Morii 2013, Bochud 2015]
- PIS; Plasmodium knowlesi, Plasmodium falciparum, Solanum tuberosum, Gossypium hirsutum [Wengelnik 2007, Davy de Virville 2010, Long 2018]
- PIS1; Arabidopsis thaliana, Saccharomyces cerevisiae [Loefke 2008, Bochud 2015]
- PIS1 (gene locus At1g68000); Arabidopsis thaliana [Loefke 2008]
- PIS1-encoded phosphatidylinositol synthase; Saccharomyces cerevisiae [Han 2005]
- PIS2; Arabidopsis thaliana [Loefke 2008]
- PIS2 (gene locus At4g38570); Arabidopsis thaliana [Loefke 2008]
- PkPIS; Plasmodium knowlesi [Wengelnik 2007]
- PtdIn synthase; Tetrahymena vorax [Riggs 2007]
- PtdIns synthase; Homo sapiens, Arabidopsis thaliana, Solanum tuberosum, Zea mays [Lykidis 1997, Loefke 2008, Davy de Virville 2010, Liu 2013]
- PtIns synthase; Toxoplasma gondii [Seron 2000]
- ZmPIS; Zea mays [Zhai 2012, Liu 2013]

References:
[Lykidis 1997] Lykidis, A.; Jackson, P.; Rock, C.O.; Jackowski, S. The role of CDP-diacylglycerol synthetase and phosphatidylinositol synthase activity levels in the regulation of cellular phosphatidylinositol content (1997), J. Biol. Chem., 272, 33402-33409.
[Prottey 1967] Prottey, C.; Hawthorne, J.N. The biosynthesis of phosphatidic acid and phosphatidylinositol in mammalian pancreas (1967), Biochem. J., 105, 379-392.
[Rao 1974] Rao, R.H.; Strickland, K.P. On the solubility, stability and partial purification of CDPdiacyl-sn-glycerol: inositol transferase from rat brain (1974), Biochim. Biophys. Acta, 348, 306-314.
[Takenawa 1977] Takenawa, T.; Egawa, K. CDP-diglyceride:inositol transferase from rat liver. Purification and properties (1977), J. Biol. Chem., 252, 5419-5423.
[Bleasdale 1979] Bleasdale, J.E.; Wallis, P.; MacDonald, P.C.; Johnston, J.M. Characterization of the forward and reverse reactions catalyzed by CDP-diacylglycerol:inositol transferase in rabbit lung tissue (1979), Biochim. Biophys. Acta, 575, 135-147.
[Robinson 1982] Robinson, M.L.; Carman, G.M. Solubilization of microsomal-associated phosphatidylinositol synthase from germinating soybeans (1982), Plant Physiol., 69, 146-149.
[Fischl 1983] Fischl, A.S.; Carman, G.M. Phosphatidylinositol biosynthesis in Saccharomyces cerevisiae: purification and properties of microsome-associated phosphatidylinositol synthase (1983), J. Bacteriol., 154, 304-311.
[Parries 1984] Parries, G.S.; Hokin-Neaverson, M. Phosphatidylinositol synthase from canine pancreas: solubilization by n-octyl glucopyranoside and stabilization by manganese (1984), Biochemistry, 23, 4785-4791.
[Fischl 1986] Fischl, A.S.; Homann, M.J.; Poole, M.A.; Carman, G.M. Phosphatidylinositol synthase from Saccharomyces cerevisiae. Reconstitution, characterization, and regulation of activity (1986), J. Biol. Chem., 261, 3178-3183.
[Carman 1992] Carman, G.M.; Fischl, A.S. Phosphatidylinositol synthase from yeast (1992), Methods Enzymol., 209, 305-312.
[Klezovitch 1993] Klezovitch, O.; Brandenburger, Y.; Geindre, M.; Deshusses, J. Characterization of reactions catalysed by yeast phosphatidylinositol synthase (1993), FEBS Lett., 320, 256-260.
[Antonsson 1994] Antonsson, B.E. Purification and characterization of phosphatidylinositol synthase from human placenta (1994), Biochem. J., 297, 517-522.
[Elabbadi 1994] Elabbadi, N.; Ancelin, M.L.; Vial, H.J. Characterization of phosphatidylinositol synthase and evidence of a polyphosphoinositide cycle in Plasmodium-infected erythrocytes (1994), Mol. Biochem. Parasitol., 63, 179-192.
[Justin 1995] Justin, A.M.; Hmyene, A.; Kader, J.C.; Mazliak, P. Compared selectivities of the phosphatidylinositol-synthase from maize coleoptiles either in microsomal membranes or after solubilization (1995), Biochim. Biophys. Acta, 1255, 161-166.
[Antonsson 1996] Antonsson, B.E.; Klig, L.S. Candida albicans phosphatidylinositol synthase has common features with both Saccharomyces cerevisiae and mammalian phosphatidylinositol synthases (1996), Yeast, 12, 449-456.
[Antonsson 1997] Antonsson, B. Phosphatidylinositol synthase from mammalian tissues (1997), Biochim. Biophys. Acta, 1348, 179-186.
[Nikawa 1997] Nikawa, J.; Yamashita, S. Phosphatidylinositol synthase from yeast (1997), Biochim. Biophys. Acta, 1348, 173-178.
[Seron 2000] Seron, K.; Dzierszinski, F.; Tomavo, S. Molecular cloning, functional complementation in Saccharomyces cerevisiae and enzymatic properties of phosphatidylinositol synthase from the protozoan parasite Toxoplasma gondii (2000), Eur. J. Biochem., 267, 6571-6579.
[Xue 2000] Xue, H.W.; Hosaka, K.; Plesch, G.; Mueller-Roeber, B. Cloning of Arabidopsis thaliana phosphatidylinositol synthase and functional expression in the yeast pis mutant (2000), Plant Mol. Biol., 42, 757-764.
[Deguchi 2002] Deguchi, A.; Segawa, K.; Hosaka, K.; Weinstein, I.B.; Umezawa, K. Overexpression of phosphatidylinositol synthase enhances growth and G1 progression in NIH3T3 cells (2002), Jpn. J. Cancer Res., 93, 157-166.
[Justin 2002] Justin, A.M.; Kader, J.C.; Collin, S. Phosphatidylinositol synthesis and exchange of the inositol head are catalysed by the single phosphatidylinositol synthase 1 from Arabidopsis (2002), Eur. J. Biochem., 269, 2347-2352.
[Norman 2002] Norman, R.A.; McAlister, M.S.; Murray-Rust, J.; Movahedzadeh, F.; Stoker, N.G.; McDonald, N.Q. Crystal structure of inositol 1-phosphate synthase from Mycobacterium tuberculosis, a key enzyme in phosphatidylinositol synthesis (2002), Structure, 10, 393-402.
[Blouin 2003] Blouin, A.; Lavezzi, T.; Moore, T.S. Membrane lipid biosynthesis in Chlamydomonas reinhardtii. Partial characterization of CDP-diacylglycerol:myo-inositol 3-phosphatidyltransferase (2003), Plant Physiol. Biochem., 41, 11-16.
[Justin 2003] Justin, A.M.; Kader, J.C.; Collin, S. Synthetic capacity of Arabidopsis phosphatidylinositol synthase 1 expressed in Escherichia coli (2003), Biochim. Biophys. Acta, 1634, 52-60.
[Han 2005] Han, S.H.; Han, G.S.; Iwanyshyn, W.M.; Carman, G.M. Regulation of the PIS1-encoded phosphatidylinositol synthase in Saccharomyces cerevisiae by zinc (2005), J. Biol. Chem., 280, 29017-29024.
[Das 2005] Das, S.; Hussain, A.; Bock, C.; Keller, W.A.; Georges, F. Cloning of Brassica napus phospholipase C2 (BnPLC2), phosphatidylinositol 3-kinase (BnVPS34) and phosphatidylinositol synthase1 (BnPtdIns S1) - comparative analysis of the effect of abiotic stresses on the expression of phosphatidylinositol signal transduction-related genes in B. napus (2005), Planta, 220, 777-784.
[Riggs 2007] Riggs, B.M.; Lansley, T.A.; Ryals, P.E. Phosphatidylinositol synthase of Tetrahymena: inositol isomers as substrates in phosphatidylinositol biosynthesis and headgroup exchange reactions (2007), J. Eukaryot. Microbiol., 54, 119-124.
[Wengelnik 2007] Wengelnik, K.; Vial, H.J. Characterisation of the phosphatidylinositol synthase gene of Plasmodium species (2007), Res. Microbiol., 158, 51-59.
[Loefke 2008] Loefke, C.; Ischebeck, T.; Koenig, S.; Freitag, S.; Heilmann, I. Alternative metabolic fates of phosphatidylinositol produced by phosphatidylinositol synthase isoforms in Arabidopsis thaliana (2008), Biochem. J., 413, 115-124.
[Murphy 2011] Murphy, T.R.; Vihtelic, T.S.; Ile, K.E.; Watson, C.T.; Willer, G.B.; Gregg, R.G.; Bankaitis, V.A.; Hyde, D.R. Phosphatidylinositol synthase is required for lens structural integrity and photoreceptor cell survival in the zebrafish eye (2011), Exp. Eye Res., 93, 460-474.
[Davy de Virville 2010] Davy de Virville, J.; Brown, S.; Cochet, F.; Soler, M.N.; Hoffelt, M.; Ruelland, E.; Zachowski, A.; Collin, S. Assessment of mitochondria as a compartment for phosphatidylinositol synthesis in Solanum tuberosum (2010), Plant Physiol. Biochem., 48, 952-960.
[Zhai 2012] Zhai, S.M.; Gao, Q.; Xue, H.W.; Sui, Z.H.; Yue, G.D.; Yang, A.F.; Zhang, J.R. Overexpression of the phosphatidylinositol synthase gene from Zea mays in tobacco plants alters the membrane lipids composition and improves drought stress tolerance (2012), Planta, 235, 69-84.
[Morii 2013] Morii, H.; Ogawa, M.; Fukuda, K.; Taniguchi, H. Ubiquitous distribution of phosphatidylinositol phosphate synthase and archaetidylinositol phosphate synthase in bacteria and archaea, which contain inositol phospholipid (2013), Biochem. Biophys. Res. Commun., 443, 86-90.
[Bochud 2015] Bochud, A.; Conzelmann, A. The active site of yeast phosphatidylinositol synthase Pis1 is facing the cytosol (2015), Biochim. Biophys. Acta, 1851, 629-640.
[Liu 2013] Liu, X.; Zhai, S.; Zhao, Y.; Sun, B.; Liu, C.; Yang, A.; Zhang, J. Overexpression of the phosphatidylinositol synthase gene (ZmPIS) conferring drought stress tolerance by altering membrane lipid composition and increasing ABA synthesis in maize (2013), Plant Cell Environ., 36, 1037-1055.
[Long 2018] Long, Q.; Yue, F.; Liu, R.; Song, S.; Li, X.; Ding, B.; Yan, X.; Pei, Y. The phosphatidylinositol synthase gene (GhPIS) contributes to longer, stronger, and finer fibers in cotton (2018), Mol. Genet. Genomics, 293, 1139-1149 .